Chaseviridae 5'-3' exonuclease
KEGG ortholog K27372

## Functional classification
- KEGG Orthology (KO) > Not Included in Pathway or Brite > Unclassified: genetic information processing > Viral proteins
